Organism: not recorded

## Reactions catalysed
Penicillin + Water <=> Penicilloic acid

Enzyme or complex: Beta-lactamase class A-like protein (SCATT_08070)